Reactions with no subsystem in an unnamed organism (part 1 of 5)
Subsystem of iMsOB3b (BioModels BIOMD0000001081), a genome-scale metabolic model of an unnamed organism. It holds 823 reactions and 583 genes.

reaction | equation | compartment | EC | gene rule | PMID
hydroperoxidase | 2 H2O2 → 2 H2O + O2 | cytoplasm | 1.11.1.21, 1.11.1.6 | CQW49_RS09855 or CQW49_RS06045 | -
phosphoglucomutase | D glucose 1 phosphate ⇌ D glucose 6 phosphate | cytoplasm | 5.4.2.2, 5.4.2.5, 5.4.2.8 | CQW49_RS16630 | -
phosphoglucose isomerase | D fructose 6 phosphate ⇌ D glucose 6 phosphate | cytoplasm | 5.3.1.9 | CQW49_09940 | -
trehalose 6 phosphate synthase | D glucose 6 phosphate + UDP_glucose ⇌ H + trehalose 6 phosphate + UDP | cytoplasm | 2.4.1.15 | CQW49_RS13015 | -
trehalose 6 phosphate phosphatase | H2O + trehalose 6 phosphate ⇌ phosphate + trehalose | cytoplasm | 3.1.3.12 | CQW49_RS03350 or CQW49_12970 | -
Methylobacterium extorquens strain AM1 core biomass equation | 0.034671 1 4 beta D glucosyl 10u + 0.033189 N acetyl D glucosamine + 0.0002196 coenzyme_B12 + 1.1034 L alanyl tRNA Ala + 0.0002196 S adenosyl L methionine + 0.00078936 AMP + 0.24101 L arginyl tRNA Arg + 0.24971 L asparaginyl tRNA Asn + 0.24779 L aspartyl tRNA Asp + 53.8228 ATP + 0.0002196 biotin + 0.00495 Ca2 + 0.00495 Cl + 0.0002196 CoA + 0.086994 CTP + 0.0033 Cu2 + 0.00097594 L cysteinyl tRNA Cys + 0.015288 dATP + 0.033249 dCTP + 0.033249 dGTP + 0.0001 diphosphoundecaprenyl GlcNAc MurNAc pentapeptide + 6.036e-05 di trans poly cis undecaprenyl diphosphate + 0.015288 dTTP + 0.0002196 FAD + 0.00737 Fe2 + 0.0002196 FMN + 0.2774 L glutaminyl tRNA Gln + 0.27528 L glutamyl tRNA Glu + 1.1725 glycyl tRNA Gly + 0.0002196 glutathione + 0.086994 GTP + 53.7004 H2O + 0.00033 tetrahydromethanopterin + 0.0002196 heme_d + 0.0002196 heme_o + 0.067763 L histidyl tRNA His + 0.20857 L isoleucyl tRNA Ile + 0.18447 K + 0.0001 KDO2 lauroyl lipid IVA + 0.39695 L leucyl tRNA Leu + 0.25754 L lysyl tRNA Lys + 0.056309 L methionyl tRNA Met + 0.00825 Mg2 + 0.0033 Mn2 + 0.0033 molybdate + 0.0002196 molybdopterin guanine dinucleotide + 0.00407 Na + 0.0027535 NAD + 0.0016711 NADH + 0.00093984 NADP + 0.0015022 NADPH + 0.01232 NH3 + 0.27738 Poly beta hydroxybutyrate + 0.0022561 phosphatidylethanolamine dihexadecanoyl + 0.002274 phosphatidylethanolamine dihexadec 9 enoyl + 0.0021774 phosphatidylethanolamine dioctadecanoyl + 0.035412 phosphatidylethanolamine dioctadec 9 enoyl + 0.00099536 phosphatidylglycerol dihexadecanoyl + 0.0010032 phosphatidylglycerol dihexadec 9 enoyl + 0.00096064 phosphatidylglycerol dioctadecanoyl + 0.015623 phosphatidylglycerol dioctadec 9 enoyl + 0.13596 L phenylalanyl tRNA Phe + 0.31084 L prolyl tRNA Pro + 6.6355e-05 phosphatidyl L serine dihexadecanoyl + 6.6898e-05 phosphatidyl L serine dihexadec 9 enoyl + 6.4038e-05 phosphatidyl L serine dioctadecanoyl + 0.0010415 phosphatidyl L serine dioctadec 9 enoyl + 0.045376 putrescine + 0.0002196 pyridoxal 5 phosphate + 0.0002196 UQH2 + 0.61021 L_rhamnose + 0.3101 L seryl tRNA Ser + 0.0002196 siroheme + 0.00407 SO42 + 0.0003864 spirilloxanthin + 8.184e-05 tetrahydrofolate + 0.0002196 thiamine_diphosphate + 0.30765 L threonyl tRNA Thr + 0.035522 trehalose + 0.00060401 L tryptophyl tRNA Trp + 0.075485 L tyrosyl tRNA Tyr + 0.040008 UTP + 0.42003 L valyl tRNA Val + 0.0033 Zn2 → 53.6983 ADP + 53.6983 H + 53.6961 phosphate + 0.345915 diphosphate | cytoplasm | - | - | -
cytidylate kinase | ATP + CMP → ADP + CDP | cytoplasm | 2.7.4.14, 2.7.4.25 | CQW49_RS09940 | -
CDP reductase | CDP + 2 H + reduced_thioredoxin → dCDP + H2O + oxidized_thioredoxin | cytoplasm | 1.17.4.1 | CQW49_RS05145 and META2_0021 | -
dCDP kinase | ATP + dCDP → ADP + dCTP | cytoplasm | 2.7.4.6 | META1_1990 | -
dCTP deaminase | dCTP + H2O + H → dUTP + NH3 | cytoplasm | 3.5.4.13 | CQW49_RS20375 | -
deoxyuridine 5  triphosphate nucleotidohydrolase | dUTP + H2O → dUMP + H + diphosphate | cytoplasm | 3.6.1.-, 3.6.1.23, 3.6.1.9 | CQW49_RS21315 | -
thymidylate synthetase | dUMP + 5 10 methylenetetrahydrofolate ⇌ 7 8 dihydrofolate + dTMP | cytoplasm | 2.1.1.45 | META1_2853 | -
dihydrofolate reductase | 7 8 dihydrofolate + H + NADPH ⇌ NADP + tetrahydrofolate | cytoplasm | 1.5.1.3 | CQW49_RS20360 | -
H protein aminomethyltransferase | H + H protein S aminomethyldihydrolipoyl lysine + tetrahydrofolate → H Gcv protein dihydrolipoyl lysine + 5 10 methylenetetrahydrofolate + NH3 | cytoplasm | - | CQW49_RS13400 or CQW49_RS20565 | -
methylenetetrahydrofolate dehydrogenase | 5 10 methenyltetrahydrofolate + NADPH ⇌ 5 10 methylenetetrahydrofolate + NADP | cytoplasm | 1.5.1.5 | CQW49_RS12245 | -
3 methyl 2 oxobutanoate hydroxymethyltransferase | 3 methyl 2 oxobutanoate + H2O + 5 10 methylenetetrahydrofolate ⇌ 2_dehydropantoate + tetrahydrofolate | cytoplasm | 2.1.2.11 | CQW49_RS13560 | -
2 dehydropantoate 2 reductase | 2_dehydropantoate + H + NADPH → NADP + L_pantoate | cytoplasm | 1.1.1.169 | CQW49_01170 | -
pantothenate synthetase | b_alanine + ATP + L_pantoate → AMP + H + R pantothenate + diphosphate | cytoplasm | 6.3.2.1 | CQW49_RS04625 | -
pantothenate kinase | ATP + R pantothenate → D 4 phosphopantothenate + ADP + H | cytoplasm | 2.7.1.33 | CQW49_RS07650 | -
phosphopantothenoylcysteine synthetase | D 4 phosphopantothenate + CTP + L_cysteine → R 4 phosphopantothenoyl L cysteine + CMP + H + diphosphate | cytoplasm | 6.3.2.5 | CQW49_RS21310 | -
phosphopantothenoylcysteine decarboxylase | R 4 phosphopantothenoyl L cysteine + H → CO2 + 4 phosphopantetheine | cytoplasm | 4.1.1.36 | CQW49_RS21310 | -
pantetheine phosphate adenylyltransferase | ATP + H + 4 phosphopantetheine → dephospho_CoA + diphosphate | cytoplasm | - | CQW49_RS01485 | -
dephospho CoA kinase | ATP + dephospho_CoA → ADP + CoA + H | cytoplasm | 2.7.1.24 | CQW49_RS12830 | -
phosphoribosylaminoimidazolecarboxamide formyltransferase | 10_formyltetrahydrofolate + aminoimidazole carboxamide ribonucleotide ⇌ phosphoribosyl formamido carboxamide + tetrahydrofolate | cytoplasm | 2.1.2.3 | CQW49_RS01750 | -
inosine monophosphate cyclohydrolase | phosphoribosyl formamido carboxamide ⇌ H2O + IMP | cytoplasm | 2.1.2.3, 3.5.4.10 | CQW49_RS01750 | -
IMP dehydrogenase | H2O + IMP + NAD ⇌ H + NADH + XMP | cytoplasm | 1.1.1.205 | CQW49_RS01170 | -
GMP synthetase | ATP + L_glutamine + H2O + XMP → AMP + L_glutamate + GMP + 2 H + diphosphate | cytoplasm | 6.3.5.2 | CQW49_RS20850 | -
phosphoserine aminotransferase | 3 phospho hydroxypyruvate + L_glutamate ⇌ 2_oxoglutarate + 3 phospho L serine | cytoplasm | - | CQW49_RS10870 | -
2 oxoglutarate dehydrogenase | 2_oxoglutarate + CoA + NAD → CO2 + NADH + succinyl_CoA | cytoplasm | 1.2.1.52, 1.2.4.2, 1.8.1.4 | CQW49_RS16425 and CQW49_RS16430 | -
succinyl CoA hydrolase | H2O + succinyl_CoA → CoA + H + succinate | cytoplasm | - | - | -
succinyl CoA synthetase | ATP + CoA + succinate → ADP + phosphate + succinyl_CoA | cytoplasm | 6.2.1.5 | (CQW49_RS16420 or CQW49_RS19010) or (CQW49_RS12260 and CQW49_RS12255) | -
5 aminolevulinate synthase | glycine + H + succinyl_CoA → 5_aminolevulinate + CO2 + CoA | cytoplasm | - | CQW49_RS19240 | -
porphobilinogen synthase | 2 5_aminolevulinate ⇌ 2 H2O + H + porphobilinogen | cytoplasm | 4.2.1.24 | CQW49_RS01135 | -
porphobilinogen deaminase | H2O + 4 porphobilinogen → hydroxymethylbilane + 4 NH3 | cytoplasm | 2.5.1.61, 4.3.1.8 | CQW49_RS06525 | -
uroporphyrinogen III synthase | hydroxymethylbilane ⇌ H2O + uroporphyrinogen_III | cytoplasm | 4.2.1.75 | CQW49_RS06520 | -
uroporphyrin III C methyltransferase 1 | S adenosyl L methionine + uroporphyrinogen_III ⇌ S adenosyl L homocysteine + H + precorrin_1 | cytoplasm | 2.1.1.107 | CQW49_RS21270 | -
precorrin 4 C 11  methyltransferase | S adenosyl L methionine + precorrin_4 ⇌ S adenosyl L homocysteine + H + precorrin_5 | cytoplasm | 2.1.1.133 | CQW49_RS09640 | -
precorrin 6Y C 5 15  methyltransferase | 2 S adenosyl L methionine + precorrin_6B ⇌ 2 S adenosyl L homocysteine + CO2 + 2 H + precorrin_8x | cytoplasm | 2.1.1.132 | META1_0799 | -
precorrin 3B C 17  methyltransferase | S adenosyl L methionine + precorrin_3B ⇌ S adenosyl L homocysteine + 3 H + precorrin_4 | cytoplasm | 2.1.1.131 | CQW49_RS09620 | -
phosphatidylethanolamine N methyltransferase  n 18 1 | S adenosyl L methionine + phosphatidylethanolamine dioctadec 9 enoyl ⇌ S adenosyl L homocysteine + H + phosphatidyl N methylethanolamine dioctadec 9 enoyl | cytoplasm | - | CQW49_RS06915 or CQW49_RS20625 | -
phosphatidylethanolamine N methyltransferase  n 18 0 | S adenosyl L methionine + phosphatidylethanolamine dioctadecanoyl ⇌ S adenosyl L homocysteine + H + phosphatidyl N methylethanolamine dioctadecanoyl | cytoplasm | - | CQW49_RS06915 or CQW49_RS20625 | -
S adenosylhomocysteine hydrolase | S adenosyl L homocysteine + H2O → adenosine + L_homocysteine | cytoplasm | - | CQW49_RS14325 | -
adenosine phosphorylase | adenosine + phosphate → adenine + alpha D ribose 1 phosphate | cytoplasm | 2.4.2.1 | - | -
5  deoxyadenosine phosphorylase | 5 deoxyadenosine + phosphate ⇌ 5 deoxyribose 1 phosphate + adenine | cytoplasm | - | CQW49_RS00280 | -
adenine phosphoribosyltransferase | adenine + 5 phosphoribosyl 1 pyrophosphate → AMP + diphosphate | cytoplasm | 2.4.2.7, 2.4.2.8 | CQW49_RS00270 | -
5  methylthioadenosine phosphorylase | S methyl 5 thioadenosine + phosphate ⇌ S methyl 5 thio alpha D ribose 1 phosphate + adenine | cytoplasm | 2.4.2.28 | CQW49_RS00280 | -
5 methylthioribose 1 phosphate isomerase | S methyl 5 thio alpha D ribose 1 phosphate → S methyl 5 thio D ribulose 1 phosphate | cytoplasm | - | CQW49_RS05590 | -
xanthosine phosphorylase | phosphate + xanthosine ⇌ alpha D ribose 1 phosphate + xanthine | cytoplasm | 2.4.2.-, 2.4.2.1 | CQW49_RS15675 | -
Xanthine phosphoribosyltransferase | 5 phosphoribosyl 1 pyrophosphate + xanthine → diphosphate + XMP | cytoplasm | 2.4.2.22, 2.4.2.8 | b0238 | -
5  nucleotidase  XMP | H2O + XMP ⇌ phosphate + xanthosine | cytoplasm | 3.1.3.5 | CQW49_RS02195 | -
5  nucleotidase  AMP | AMP + H2O ⇌ adenosine + phosphate | cytoplasm | 3.1.3.5 | CQW49_RS02195 | -
O acetylhomoserine sulfhydrylase | O acetyl L homoserine + H2S ⇌ acetate + H + L_homocysteine | cytoplasm | - | META1_2508 and META1_5055 and CQW49_RS03815 and META1_3362 | -
acetyl CoA synthetase | acetate + ATP + CoA → acetyl_CoA + AMP + diphosphate | cytoplasm | 6.2.1.1 | CQW49_20795 or CQW49_RS13870 | -
maltose acetyltransferase | acetyl_CoA + maltose ⇌ acetylmaltose + CoA | cytoplasm | 2.3.1.79 | CQW49_RS03900 | -
homoserine O acetyltransferase | acetyl_CoA + L_homoserine ⇌ O acetyl L homoserine + CoA | cytoplasm | 2.3.1.31 | CQW49_RS17060 or CQW49_RS22150 | -
3 ketoacyl CoA thiolase  n 16 0 | 3 oxohexadecanoyl CoA + CoA ⇌ acetyl_CoA + tetradecanoyl_CoA | cytoplasm | 2.3.1.155, 2.3.1.16, 2.3.1.9 | CQW49_RS15530 and CQW49_RS15535 | -
3 ketoacyl CoA thiolase  n 12 0 | 3 oxododecanoyl CoA + CoA ⇌ acetyl_CoA + decanoyl_CoA | cytoplasm | 2.3.1.9 | CQW49_RS15530 and CQW49_RS15535 | -
3 ketoacyl CoA thiolase  n 14 0 | 3 oxotetradecanoyl CoA + CoA ⇌ acetyl_CoA + dodecanoyl_CoA | cytoplasm | 2.3.1.16, 2.3.1.9 | CQW49_RS15530 and CQW49_RS15535 | -
3 ketoacyl CoA thiolase  n 18 0 | 3 oxooctadecanoyl CoA + CoA ⇌ acetyl_CoA + hexadecanoyl_CoA | cytoplasm | - | CQW49_RS15530 and CQW49_RS15535 | -
3 ketoacyl CoA thiolase  n 10 0 | 3 oxodecanoyl CoA + CoA ⇌ acetyl_CoA + octanoyl_CoA | cytoplasm | 2.3.1.16, 2.3.1.9 | CQW49_RS15530 and CQW49_RS15535 | -
3 ketoacyl CoA thiolase  n 8 0 | 3 oxooctanoyl CoA + CoA ⇌ acetyl_CoA + hexanoyl_CoA | cytoplasm | 2.3.1.9 | CQW49_RS15530 and CQW49_RS15535 | -
3 ketoacyl CoA thiolase  n 6 0 | 3 oxohexanoyl CoA + CoA ⇌ acetyl_CoA + butyryl_CoA | cytoplasm | 2.3.1.16, 2.3.1.9 | CQW49_RS15530 and CQW49_RS15535 | -
acetyl CoA C acetyltransferase | 2 acetyl_CoA ⇌ acetoacetyl_CoA + CoA | cytoplasm | 2.3.1.9 | CQW49_RS15530 or CQW49_RS17805 | -
3 hydroxyacyl CoA dehydrogenase  n 4 0 | S 3 hydroxybutanoyl CoA + NAD ⇌ acetoacetyl_CoA + H + NADH | cytoplasm | 1.1.1.35 | CQW49_RS15530 and CQW49_RS15535 | -
succinyl CoA 3 oxo acid CoA transferase | acetoacetate + succinyl_CoA ⇌ acetoacetyl_CoA + succinate | cytoplasm | - | CQW49_RS18690 | -
acetoacetyl CoA reductase 1 | acetoacetyl_CoA + H + NADPH → NADP + R 3 hydroxybutanoyl CoA | cytoplasm | - | CQW49_RS17800 | -
poly 3 hydroxyalkanoate  polymerase | R 3 hydroxybutanoyl CoA → CoA + Poly beta hydroxybutyrate | cytoplasm | - | CQW49_RS10975 | -
poly 3 hydroxyalkanoate  depolymerase | H2O + Poly beta hydroxybutyrate → R 3 hydroxybutanoate | cytoplasm | - | CQW49_RS06230 or CQW49_RS16715 | -
D beta hydroxybutyrate dehydrogenase | R 3 hydroxybutanoate + NAD ⇌ acetoacetate + H + NADH | cytoplasm | 1.1.1.30 | CQW49_RS03385 | -
R  3 hydroxybutyryl CoA dehydratase | R 3 hydroxybutanoyl CoA ⇌ crotonyl_CoA + H2O | cytoplasm | - | CQW49_RS12890 | -
crotonyl CoA reductase | crotonyl_CoA + H + NADPH ⇌ butyryl_CoA + NADP | cytoplasm | - | CQW49_RS03800 | -
fatty acyl CoA synthetase  n 4 0 | ATP + butyrate + CoA ⇌ AMP + butyryl_CoA + diphosphate | cytoplasm | - | CQW49_RS01840 | -
butyryl CoA carboxylase | ATP + butyryl_CoA + HCO3 → 2S ethylmalonyl CoA + ADP + H + phosphate | cytoplasm | - | CQW49_RS20880 and CQW49_RS16120 | -
ethylmalonyl CoA epimerase | 2S ethylmalonyl CoA ⇌ 2R ethylmalonyl CoA | cytoplasm | - | CQW49_RS05275 | -
ethylmalonyl CoA mutase | 2R ethylmalonyl CoA ⇌ 2S methylsuccinyl CoA | cytoplasm | - | CQW49_RS20220 | -
methylsuccinyl CoA dehydrogenase | 2S methylsuccinyl CoA + oxidized_ETF → mesaconyl_CoA + reduced_ETF | cytoplasm | - | CQW49_RS16385 | -
mesaconyl CoA hydratase | H2O + mesaconyl_CoA ⇌ erythro b methylmalyl CoA | cytoplasm | - | CQW49_RS03920 | -
b methylmalyl CoA lyase | erythro b methylmalyl CoA ⇌ glyoxylate + propionyl_CoA | cytoplasm | - | CQW49_RS12270 | -
glyoxylate reductase | glyoxylate + H + NADH ⇌ glycolate + NAD | cytoplasm | 1.1.1.26, 1.1.1.29, 1.1.1.79 | CQW49_RS04360 and CQW49_RS04355 and CQW49_RS04365 and CQW49_06750 | -
haloacid dehalogenase | chloroacetate + H2O ⇌ glycolate + HCl | cytoplasm | - | CQW49_RS00570 | -
glyoxylate dehydrogenase | CoA + glyoxylate + NADP ⇌ H + NADPH + oxalyl_CoA | cytoplasm | - | - | -
L serine glyoxylate aminotransferase | glyoxylate + L_serine → glycine + hydroxypyruvate | cytoplasm | - | CQW49_RS12235 | -
glutathione synthetase | ATP + gamma L glutamyl L cysteine + glycine → ADP + glutathione + H + phosphate | cytoplasm | 6.3.2.3 | CQW49_RS19450 | -
lactoylglutathione lyase | S_lactoylglutathione ⇌ glutathione + methylglyoxal | cytoplasm | 4.4.1.5 | CQW49_RS13130 | -
S lactoylglutathione hydrolase | H2O + S_lactoylglutathione ⇌ glutathione + H + D_lactate | cytoplasm | 3.1.2.6 | CQW49_RS21080 | -
Glutathione hydralase (periplasmic) | glutathione + H2O → L-cysteinylglycine + L-glutamate | cytoplasm | 3.4.19, 3.4.19.13 | MCA2148 | -
Glutamate dehydrogenase (NADP) | L-glutamate + H2O + NADP → 2_oxoglutarate + H + NADPH + NH3 | cytoplasm | 1.4.1.13, 1.4.1.3, 1.4.1.4 | MCA1030 | -
succinylornithine transaminase | 2_oxoglutarate + N2 succinyl L ornithine ⇌ L_glutamate + N2 succinyl L glutamate 5 semialdehyde | cytoplasm | 2.6.1.81 | CQW49_RS13095 | -
glutamyl tRNA synthetase | ATP + L_glutamate + tRNA Glu → AMP + L glutamyl tRNA Glu + diphosphate | cytoplasm | 6.1.1, 6.1.1.17, 6.1.1.24 | CQW49_RS09935 or CQW49_RS09030 or CQW49_RS04755 | -
amidophosphoribosyltransferase  PRPP amidotransferase | L_glutamine + H2O + 5 phosphoribosyl 1 pyrophosphate ⇌ L_glutamate + diphosphate + 5 phospho beta D ribosylamine | cytoplasm | 2.4.2.14 | CQW49_RS03770 | -
folylpolyglutamate synthase 2 | 10 formyl tetrahydropteroyl gamma Glu 5 + ATP + L_glutamate → 10 formyl tetrahydropteroyl gamma Glu 6 + ADP + H + phosphate | cytoplasm | - | CQW49_RS15465 | -
nondiscriminating glutamyl tRNA synthetase | ATP + L_glutamate + H + tRNA Gln → AMP + L glutamyl tRNA Gln + diphosphate | cytoplasm | - | CQW49_RS09030 | -
glutamyl tRNA amidotransferase | ATP + L_glutamine + L glutamyl tRNA Gln + H2O → ADP + L glutaminyl tRNA Gln + L_glutamate + 2 H + phosphate | cytoplasm | 6.3.5.7 | (CQW49_RS01110 and CQW49_RS01100 and CQW49_RS01095) or (CQW49_RS00575 and CQW49_RS11995 and CQW49_RS01095) | -
histidinol phosphate aminotransferase | L_glutamate + imidazol acetol phosphate ⇌ 2_oxoglutarate + L histidinol phosphate | cytoplasm | 2.6.1.9 | CQW49_07145 or CQW49_RS08860 | -
D alanine aminotransferase | D_glutamate + pyruvate ⇌ 2_oxoglutarate + D_alanine | cytoplasm | 2.6.1.21 | META1_0774 | -
aspartate aminotransferase | 2_oxoglutarate + L_aspartate ⇌ L_glutamate + oxaloacetate | cytoplasm | 2.6.1.1 | CQW49_RS01265 or CQW49_RS14445 | -
gamma glutamyl kinase | ATP + L_glutamate → ADP + L glutamate 5 phosphate | cytoplasm | 2.7.2.11 | (CQW49_RS02225 and CQW49_RS15710) or CQW49_RS02225 | -
glutamate 5 semialdehyde dehydrogenase | L glutamate 5 phosphate + H + NADPH ⇌ L glutamate gamma semialdehyde + NADP + phosphate | cytoplasm | 1.2.1.41 | (CQW49_RS02225 and CQW49_RS15710) or CQW49_RS15710 | -
L glutamate gamma semialdehyde  cyclase dehydratase | L glutamate gamma semialdehyde ⇌ S 1 pyrroline 5 carboxylate + H2O + H | cytoplasm | - | SP0001 | -
pyrroline 5 carboxylate reductase | S 1 pyrroline 5 carboxylate + 2 H + NADPH → NADP + L_proline | cytoplasm | 1.5.1.2 | CQW49_RS02885 | -
proline dehydrogenase | FAD + L_proline → S 1 pyrroline 5 carboxylate + FADH2 + H | cytoplasm | 1.5.-.-, 1.5.99.8 | CQW49_RS13000 | -
1 pyrroline 5 carboxylate dehydrogenase | S 1 pyrroline 5 carboxylate + 2 H2O + NAD → L_glutamate + H + NADH | cytoplasm | 1.2.1.88, 1.5.1.12 | CQW49_RS13000 | -
amino acid transferase  valine | 3 methyl 2 oxobutanoate + L_glutamate ⇌ 2_oxoglutarate + L_valine | cytoplasm | 2.6.1.42, 2.6.1.6 | CQW49_RS02790 | -
aromatic amino acid transaminase  TYR | 4_hydroxyphenylpyruvate + L_glutamate ⇌ 2_oxoglutarate + L_tyrosine | cytoplasm | 2.6.1.1, 2.6.1.5, 2.6.1.57 | CQW49_RS08860 | -
amino acid transferase  leucine | 4 methyl 2 oxopentanoate + L_glutamate ⇌ 2_oxoglutarate + L_leucine | cytoplasm | 2.6.1.42, 2.6.1.6, 2.6.1.67 | CQW49_RS02790 | -
acetylornithine aminotransferase | N acetyl L ornithine + 2_oxoglutarate ⇌ N acetyl L glutamate 5 semialdehyde + L_glutamate | cytoplasm | 2.6.1.11 | CQW49_RS13095 | -
N acetylglutamylphosphate reductase | N acetylglutamyl phosphate + H + NADPH ⇌ N acetyl L glutamate 5 semialdehyde + NADP + phosphate | cytoplasm | 1.2.1.38 | CQW49_RS20100 | -
folylpolyglutamate synthase 1 | ATP + L_glutamate + methylene tetrahydropteroyl gamma Glu 5 → ADP + H + methylene tetrahydropteroyl gamma Glu 6 + phosphate | cytoplasm | - | CQW49_RS15465 | -
folylpolyglutamate synthase 3 | ATP + L_glutamate + tetrahydropteroyl gamma Glu 5 → ADP + H + phosphate + tetrahydropteroyl gamma Glu 6 | cytoplasm | - | CQW49_RS15465 | -
dihydrofolate synthetase 1 | ATP + 7 8 dihydropteroate + L_glutamate → ADP + 7 8 dihydrofolate + H + phosphate | cytoplasm | 6.3.2.12, 6.3.2.17 | CQW49_RS15465 | -
amino acid transferase  isoleucine | 2 keto 3 methyl valerate + L_glutamate ⇌ 2_oxoglutarate + L_isoleucine | cytoplasm | 2.6.1.42 | CQW49_RS02790 | -
N succinyldiaminopimelate aminotransferase | L_glutamate + N succinyl 2 amino 6 ketopimelate ⇌ 2_oxoglutarate + N succinyl L L 2 6 diaminopimelate | cytoplasm | 2.6.1.17 | - | -
glutamate synthase 2 | 2_oxoglutarate + L_glutamine + H + NADPH → 2 L_glutamate + NADP | cytoplasm | 1.4.1.13 | CQW49_RS02665 and CQW49_RS02785 | -
glutamine synthetase | ATP + L_glutamate + NH3 → ADP + L_glutamine + H + phosphate | cytoplasm | 6.3.1.2 | CQW49_RS20750 or CQW49_RS20740 | -
glutamine dependent NAD    synthetase | ATP + nicotinate adenine dinucleotide + L_glutamine + H2O → AMP + L_glutamate + H + NAD + diphosphate | cytoplasm | 6.3.5.1 | CQW49_RS00090 | -
gamma glutamylcysteine synthetase | ATP + L_cysteine + L_glutamate → ADP + gamma L glutamyl L cysteine + H + phosphate | cytoplasm | 6.3.2.2 | CQW49_RS17600 | -
N acetylglutamate synthase | acetyl_CoA + L_glutamate ⇌ N acetyl L glutamate + CoA + H | cytoplasm | 2.3.1.1 | CQW49_RS12750 | -
acetylglutamate kinase | N acetyl L glutamate + ATP → N acetylglutamyl phosphate + ADP | cytoplasm | 2.7.2.8 | CQW49_RS08625 | -
aromatic amino acid transaminase  PHE | L_glutamate + phenylpyruvate ⇌ 2_oxoglutarate + L_phenylalanine | cytoplasm | 2.6.1.1, 2.6.1.5, 2.6.1.57 | CQW49_RS08860 | -
phosphohydroxythreonine aminotransferase | L_glutamate + 2 oxo 3 hydroxy 4 phosphobutanoate ⇌ 2_oxoglutarate + 4 phosphonooxy threonine | cytoplasm | 2.6.1.52 | CQW49_RS10870 | -
Ornithine transaminase | 2_oxoglutarate + L_ornithine → L glutamate gamma semialdehyde + L-glutamate | cytoplasm | 2.6.1.13 | MCA0809 or CQW49_17895 | -
Glutamate dehydrogenase  NAD | L-glutamate + H2O + NAD → 2_oxoglutarate + H + NADH + NH3 | cytoplasm | 1.4.1.2, 1.4.1.3, 1.4.1.4 | MCA1030 | -
Homocitrate synthase | acetyl_CoA + 2_oxoglutarate + H2O → CoA + H + (2R)-homocitrate | cytoplasm | - | MCA0254 | -
4 hydroxy L threonine phosphate dehydrogenase  NAD dependent | NAD + 4 phosphonooxy threonine ⇌ 2S 2 amino 3 oxo 4 phosphonooxybutanoate + H + NADH | cytoplasm | - | CQW49_RS11340 | -
1 amino propan 2 one 3 phosphate synthesis | 2S 2 amino 3 oxo 4 phosphonooxybutanoate + H → 1 amino propan 2 one 3 phosphate + CO2 | cytoplasm | - | SP0001 | -
pyridoxine 5  phosphate synthase | 1 amino propan 2 one 3 phosphate + 1 deoxy D xylulose 5 phosphate → 2 H2O + H + pyridoxine 5 phosphate + phosphate | cytoplasm | - | CQW49_RS13465 | -
pyridoxine 5  phosphate oxidase | O2 + pyridoxine 5 phosphate ⇌ H2O2 + pyridoxal 5 phosphate | cytoplasm | - | CQW49_RS12940 or CQW49_RS11565 | -
phenylalanine tRNA synthetase | ATP + L_phenylalanine + tRNA Phe → AMP + L phenylalanyl tRNA Phe + diphosphate | cytoplasm | 6.1.1.20 | CQW49_RS15785 and CQW49_RS15795 | -
aminodeoxychorismate synthase | chorismate + L_glutamine ⇌ 4 amino 4 deoxychorismate + L_glutamate | cytoplasm | 2.6.1.85 | META1_4284 and META1_4283 | -
aminodeoxychorismate lyase | 4 amino 4 deoxychorismate ⇌ p_aminobenzoate + H + pyruvate | cytoplasm | 4.1.3.38 | - | -
4  b D ribofuranosyl aminobenzene 5  phosphate synthase | p_aminobenzoate + H + 5 phosphoribosyl 1 pyrophosphate ⇌ 4 b D ribofuranosyl aminobenzene 5 phosphate + CO2 + diphosphate | cytoplasm | - | CQW49_RS10305 | -
dihydropteroate synthase | p_aminobenzoate + 6 hydroxymethyl dihydropterin diphosphate → 7 8 dihydropteroate + diphosphate | cytoplasm | 2.5.1.15 | CQW49_RS10295 | -
pyruvate phosphate dikinase | ATP + phosphate + pyruvate → AMP + H + phosphoenolpyruvate + diphosphate | cytoplasm | 2.7.9.1 | CQW49_RS04525 | -
2 dehydro 3 deoxyphosphoheptonate aldolase | D erythrose 4 phosphate + H2O + phosphoenolpyruvate ⇌ 3 deoxy D arabino heptulosonate 7 phosphate + phosphate | cytoplasm | 2.5.1.54 | CQW49_RS09110 | -
3 dehydroquinate synthase | 3 deoxy D arabino heptulosonate 7 phosphate ⇌ 3_dehydroquinate + phosphate | cytoplasm | 4.2.3.4 | CQW49_RS06785 | -
3 dehydroquinate dehydratase | 3_dehydroquinate ⇌ 3_dehydroshikimate + H2O | cytoplasm | - | CQW49_RS05030 | -
shikimate 5 dehydrogenase | NADP + shikimate ⇌ 3_dehydroshikimate + H + NADPH | cytoplasm | 1.1.1.25, 1.1.1.282 | CQW49_RS06465 | -
pyruvate kinase | ATP + pyruvate ⇌ ADP + H + phosphoenolpyruvate | cytoplasm | 2.7.1.40 | CQW49_RS01150 | -
3 deoxy 8 phosphooctulonate synthase | D arabinose 5 phosphate + H2O + phosphoenolpyruvate → 3 deoxy D manno octulosonate 8 P + phosphate | cytoplasm | 2.5.1.55 | CQW49_RS11760 | -
3 deoxy D manno octulosonate 8 phosphate phosphatase | H2O + 3 deoxy D manno octulosonate 8 P → 3 deoxy D manno octulosonate + phosphate | cytoplasm | 3.1.3.45 | - | -
3 deoxy D manno octulosonate cytidylyltransferase | CTP + 3 deoxy D manno octulosonate ⇌ CMP 3 deoxy D manno octulosonate + diphosphate | cytoplasm | - | CQW49_RS04785 | -
3 deoxy D manno octulosonic acid transferase 2 | CMP 3 deoxy D manno octulosonate + lipid_IVA ⇌ CMP + H + KDO lipid IVA | cytoplasm | - | CQW49_RS17660 | -
3 deoxy D manno octulosonic acid transferase 1 | CMP 3 deoxy D manno octulosonate + KDO lipid IVA ⇌ CMP + H + KDO2 lipid IVA | cytoplasm | - | CQW49_RS17660 | -
lauroyl acyltransferase | dodecanoyl acyl carrier protein + KDO2 lipid IVA ⇌ acyl carrier protein + KDO2 lauroyl lipid IVA | cytoplasm | 2.3.1.241 | META1_3702 | -
acyl acyl carrier protein synthetase  n 16 0 | acyl carrier protein + ATP + hexadecanoate → AMP + hexadecanoyl acyl carrier protein + diphosphate | cytoplasm | 6.2.1.20 | CQW49_RS12450 | -
acyl phosphate synthase  n 16 0 | hexadecanoyl acyl carrier protein + phosphate → acyl carrier protein + hexadecanoyl_phosphate | cytoplasm | - | CQW49_RS03735 | -
acyl acyl carrier protein synthetase  n 16 1 | acyl carrier protein + ATP + 9_hexadecenoate → AMP + hexadec 9 enoyl acyl carrier protein + diphosphate | cytoplasm | - | CQW49_RS12450 | -
2 acylglycerophosphoethanolamine acyltransferase  n 16 1 | 2 hexadec 9 enoyl sn glycero 3 phosphoethanolamine + hexadec 9 enoyl acyl carrier protein → acyl carrier protein + phosphatidylethanolamine dihexadec 9 enoyl | cytoplasm | - | CQW49_RS12450 | -
acyl acyl carrier protein synthetase  n 18 1 | acyl carrier protein + ATP + 9_octadecenoate → AMP + octadec 9 enoyl acyl carrier protein + diphosphate | cytoplasm | - | CQW49_RS12450 | -
acyl phosphate synthase  n 18 1 | octadec 9 enoyl acyl carrier protein + phosphate → acyl carrier protein + octadec 9 enoyl phosphate | cytoplasm | - | CQW49_RS03735 | -
acyl acyl carrier protein synthetase  n 18 0 | acyl carrier protein + ATP + octadecanoate → AMP + octadecanoyl acyl carrier protein + diphosphate | cytoplasm | 6.2.1.20 | CQW49_RS12450 | -
2 acylglycerophosphoethanolamine acyltransferase  n 18 0 | 2 octadecanoyl sn glycero 3 phosphoethanolamine + octadecanoyl acyl carrier protein → acyl carrier protein + phosphatidylethanolamine dioctadecanoyl | cytoplasm | - | CQW49_RS12450 | -
acyl carrier protein phosphodiesterase | acyl carrier protein + H2O → apo acyl carrier protein + H + 4 phosphopantetheine | cytoplasm | 3.1.4.14 | - | -
holo  acyl carrier protein  synthase | apo acyl carrier protein + CoA ⇌ acyl carrier protein + H + adenosine 3 5 bisphosphate | cytoplasm | 2.7.8.7 | CQW49_RS13470 | -
UDP N acetylglucosamine acyltransferase | 3R 3 hydroxytetradecanoyl acyl carrier protein + UDP N acetyl D glucosamine ⇌ acyl carrier protein + UDP 3 O 3 hydroxymyristoyl N acetylglucosamine | cytoplasm | 2.3.1.129 | CQW49_RS00480 | -
acetyl CoA ACP transacylase | acyl carrier protein + acetyl_CoA ⇌ acetyl acyl carrier protein + CoA | cytoplasm | 2.3.1.-, 2.3.1.179, 2.3.1.180 | CQW49_RS03740 | -
3 oxoacyl  acyl carrier protein  synthase  n 4 0 | acetyl acyl carrier protein + H + malonyl acyl carrier protein → acyl carrier protein + acetoacetyl acyl carrier protein + CO2 | cytoplasm | 2.3.1.-, 2.3.1.179, 2.3.1.180 | CQW49_RS03740 or CQW49_RS17745 or CQW49_RS09335 | -